Isomaltose + H2O <=> alpha-D-Glucose + D-Glucose
KEGG reaction R06080

Equation:
Isomaltose + H2O <=> alpha-D-Glucose + D-Glucose

Compounds:
- H2O (C00001, H2O)
- D-Glucose (C00031, C6H12O6)
- alpha-D-Glucose (C00267, C6H12O6)

Enzymes:
- oligo-1,6-glucosidase (EC 3.2.1.10)

Comment:
- Same as: R01718
